Olfr64 (MGI:MGI:1341900)
GO-CAM causal activity model. Organism: Mus musculus.

Annotated activities:
- Or51b17 acts causally upstream of or within sensory perception of smell [sequence alignment: PMID 14611657]
- Or51b17 acts causally upstream of or within G protein-coupled receptor signaling pathway [sequence alignment: PMID 14611657]
- Or51b17 has olfactory receptor activity [sequence alignment: PMID 14611657]
Other statements:
- Or51b17 (located in membrane) [sequence alignment: PMID 14611657]